Pathway: L-lysine biosynthesis via DAP pathway
Organism: Macrococcoides caseolyticum (strain JCSC5402) (Macrococcus caseolyticus)

Class: Amino-acid biosynthesis

Sub-pathway: (S)-tetrahydrodipicolinate from L-aspartate
Step 3 of 4: 4-hydroxy-tetrahydrodipicolinate synthase, gene dapA (MCCL_1050), UniProt B9EBZ6, EC 4.3.3.7
  L-aspartate 4-semialdehyde + pyruvate = (2S,4S)-4-hydroxy-2,3,4,5-tetrahydrodipicolinate + H2O + H(+) [RHEA:34171]
  Location: Cytoplasm
  Evidence for the pathway: by sequence model
